# tRNA(His) guanylyltransferase
KEGG ortholog K10761
Symbol: THG1
EC: 2.7.7.79

## Diseases
Autosomal recessive spinocerebellar ataxias (H01891)

## Functional classification
KEGG Orthology (KO) > Brite Hierarchies > Protein families: genetic information processing > Transfer RNA biogenesis
Enzymes > 2. Transferases > 2.7  Transferring phosphorus-containing groups > 2.7.7  Nucleotidyltransferases > 2.7.7.79  tRNAHis guanylyltransferase
Transfer RNA biogenesis > Eukaryotic type > tRNA modification factors > Other tRNA modification factors

## Genes in model organisms
Homo sapiens (human): THG1L
Mus musculus (house mouse): Thg1l
Drosophila melanogaster (fruit fly): THG
Saccharomyces cerevisiae (budding yeast): THG1
Arabidopsis thaliana (thale cress): AT2G31580, AT2G32320
Rattus norvegicus (rat): Thg1l
Danio rerio (zebrafish): thg1l
Schizosaccharomyces pombe (fission yeast): thg1
Oryza sativa japonica (Japanese rice): 4339440

## Cross-references
COG: COG4021
GO: 0008193

## References
Hyde SJ et al. tRNA(His) guanylyltransferase (THG1), a unique 3'-5' nucleotidyl transferase, shares unexpected structural homology with canonical 5'-3' DNA polymerases. Proc Natl Acad Sci U S A 107:20305-10 (2010) doi:10.1073/pnas.1010436107
